Adenosylcobalamin biosynthesis in Salmonella arizonae (strain ATCC BAA-731 / CDC346-86 / RSK2980)

Class: Cofactor biosynthesis

Member: Cobalamin biosynthesis protein CbiB, gene cbiB (SARI_00854), UniProt A9MLR0
  Location: Cell membrane; Multi-pass membrane protein
  Function: Converts cobyric acid to cobinamide by the addition of aminopropanol on the F carboxylic group. However, the true cosubstrate could be (R)-1-amino-2-propanol O-2-phosphate, leading to cobinamide phosphate.
  Evidence for the pathway: by sequence model
Member: Cobalt transport protein CbiN, gene cbiN (SARI_00866), UniProt A9MLS2
  Location: Cell inner membrane; Multi-pass membrane protein
  Function: Part of the energy-coupling factor (ECF) transporter complex CbiMNOQ involved in cobalt import.
  Evidence for the pathway: by sequence model
Member: Cobyric acid synthase, gene cobQ (SARI_00869), UniProt A9MLS5
  Function: Catalyzes amidations at positions B, D, E, and G on adenosylcobyrinic A,C-diamide. NH(2) groups are provided by glutamine, and one molecule of ATP is hydrogenolyzed for each amidation.
  Evidence for the pathway: by sequence model

Sub-pathway: precorrin-2 from uroporphyrinogen III
Step 1 of 1: Siroheme synthase, gene cysG (SARI_04135), UniProt A9MME5, EC 2.1.1.107, 1.3.1.76, 4.99.1.4
  uroporphyrinogen III + 2 S-adenosyl-L-methionine = precorrin-2 + 2 S-adenosyl-L-homocysteine + H(+) [RHEA:32459]
  precorrin-2 + NAD(+) = sirohydrochlorin + NADH + 2 H(+) [RHEA:15613]
  siroheme + 2 H(+) = sirohydrochlorin + Fe(2+) [RHEA:24360]
  Function: Multifunctional enzyme that catalyzes the SAM-dependent methylations of uroporphyrinogen III at position C-2 and C-7 to form precorrin-2 via precorrin-1. Then it catalyzes the NAD-dependent ring dehydrogenation of precorrin-2 to yield sirohydrochlorin. Finally, it catalyzes the ferrochelation of sirohydrochlorin to yield siroheme.
  Evidence for the pathway: by sequence model

Sub-pathway: sirohydrochlorin from precorrin-2
Step 1 of 1: Siroheme synthase, gene cysG (SARI_04135), UniProt A9MME5, EC 2.1.1.107, 1.3.1.76, 4.99.1.4
  uroporphyrinogen III + 2 S-adenosyl-L-methionine = precorrin-2 + 2 S-adenosyl-L-homocysteine + H(+) [RHEA:32459]
  precorrin-2 + NAD(+) = sirohydrochlorin + NADH + 2 H(+) [RHEA:15613]
  siroheme + 2 H(+) = sirohydrochlorin + Fe(2+) [RHEA:24360]
  Evidence for the pathway: by sequence model

Sub-pathway: cob(II)yrinate a,c-diamide from sirohydrochlorin (anaerobic route)
Step 6 of 10: Cobalt-precorrin-5B C(1)-methyltransferase, gene cbiD (SARI_00856), UniProt A9MLR2, EC 2.1.1.195
  Co-precorrin-5B + S-adenosyl-L-methionine = Co-precorrin-6A + S-adenosyl-L-homocysteine [RHEA:26285]
  Evidence for the pathway: by sequence model

Sub-pathway: adenosylcobalamin from cob(II)yrinate a,c-diamide
Step 7 of 7: Adenosylcobinamide-GDP ribazoletransferase, gene cobS (SARI_00871), UniProt A9MLS7, EC 2.7.8.26
  alpha-ribazole + adenosylcob(III)inamide-GDP = adenosylcob(III)alamin + GMP + H(+) [RHEA:16049]
  alpha-ribazole 5'-phosphate + adenosylcob(III)inamide-GDP = adenosylcob(III)alamin 5'-phosphate + GMP + H(+) [RHEA:23560]
  Cofactors: Mg(2+)
  Location: Cell inner membrane; Multi-pass membrane protein
  Evidence for the pathway: by sequence model
